Gibberellin biosynthesis in Isodon eriocalyx (Plectranthus eriocalyx)

Class: Plant hormone biosynthesis

Member: Ent-copalyl diphosphate synthase 1, gene CPS1, UniProt G3E4M6, EC 5.5.1.13
  (2E,6E,10E)-geranylgeranyl diphosphate => ent-copalyl diphosphate [RHEA:14841] PMID:22284743
  Cofactors: Mg(2+)
  Evidence for the pathway: experimental (PMID:22284743)
Member: Ent-copalyl diphosphate synthase 3, gene CPS3, UniProt A0A3G1QTU5, EC 5.5.1.13
  (2E,6E,10E)-geranylgeranyl diphosphate => ent-copalyl diphosphate [RHEA:14841] PMID:30496917
  Cofactors: Mg(2+)
  Location: Plastid, chloroplast
  Evidence for the pathway: curator inference (PMID:30496917)
Member: Ent-kaurene synthase 1, chloroplastic, gene KS1, UniProt A0A3G1QTS7, EC 4.2.3.19
  ent-copalyl diphosphate => ent-kaur-16-ene + diphosphate [RHEA:22220] PMID:30496917
  Cofactors: Mg(2+)
  Location: Plastid, chloroplast
  Evidence for the pathway: curator inference (PMID:30496917)
